nicotinate-nucleotide diphosphorylase (carboxylating)
EC 2.4.2.19
Class: Transferases > Glycosyltransferases > Pentosyltransferases
Systematic name: beta-nicotinate-D-ribonucleotide:diphosphate phospho-alpha-D-ribosyltransferase (carboxylating)
Also called: quinolinate phosphoribosyltransferase (decarboxylating); quinolinic acid phosphoribosyltransferase; QAPRTase; NAD+ pyrophosphorylase; nicotinate mononucleotide pyrophosphorylase (carboxylating); quinolinic phosphoribosyltransferase

Reaction:
beta-nicotinate D-ribonucleotide + diphosphate + CO2 = pyridine-2,3-dicarboxylate + 5-phospho-alpha-D-ribose 1-diphosphate

Reactions in KEGG:
Nicotinate D-ribonucleotide + Diphosphate + CO2 <=> Quinolinate + 5-Phospho-alpha-D-ribose 1-diphosphate (R03348)

Substrates:
beta-nicotinate D-ribonucleotide; diphosphate; CO2

Products:
pyridine-2,3-dicarboxylate; 5-phospho-alpha-D-ribose 1-diphosphate

Pathways:
Nicotinate and nicotinamide metabolism (map00760)
Metabolic pathways (map01100)

Comment:
The reaction is catalysed in the opposite direction. Since quinolinate is synthesized from L-tryptophan in eukaryotes, but from L-aspartate in some prokaryotes, this is the first NAD+ biosynthesis enzyme shared by both eukaryotes and prokaryotes [3].

Orthologs:
nicotinate-nucleotide pyrophosphorylase (carboxylating) (nadC, QPRT, K00767): human QPRT; budding yeast BNA6; Arabidopsis QPT; E. coli nadC

History:
EC 2.4.2.19 created 1972

References:
GHOLSON RK et al. THE ENZYMATIC CONVERSION OF QUINOLINATE TO NICOTINIC ACID MONONUCLEOTIDE IN MAMMALIAN LIVER. J Biol Chem 239:1208-14 (1964) PMID:14165928
Packman PM and Jakoby WB. Crystalline quinolinate phosphoribosyltransferase. J Biol Chem 240:4107-8 (1965) PMID:5320648
Katoh A et al. Early steps in the biosynthesis of NAD in Arabidopsis start with aspartate and occur in the plastid. Plant Physiol 141:851-7 (2006) PMID:16698895
